RNF141 (Homo sapiens): relations recorded in Comparative Toxicogenomics Database
This database curates links between chemicals and genes. Its gene-to-gene pairs are inferred by rule, often only because both genes are linked to the same chemical, so the cited papers may not show a direct effect.

RNF141 has its state changed by AQP7 [PMID 11972053, 32406909]; AQP9 [PMID 11972053, 19341753, 32406909]; AS3MT [PMID 28537708, 32406909]; CTSL [PMID 23968587, 32406909]; GSTO1 [PMID 16930657, 32406909]; PNP [PMID 12928150, 19248796, 32406909]; SLCO1B1 [PMID 16479312, 32406909].
RNF141 is affected by Mercury [PMID 19937285]; Resveratrol [PMID 23557933]; acrylamide [PMID 32763439]; aflatoxin B1 [PMID 27153756]; alpha phellandrene [PMID 25075043]; arsenite(3-) [PMID 32406909]; benzo[a]pyrene [PMID 27901495]; bisphenol A [PMID 25047013, 32145629, 34947998]; cobalt dichloride [PMID 19376846]; dexamethasone [PMID 25047013]; dicrotophos [PMID 28302478]; diethylstilbestrol [PMID 36621641]; doxorubicin [PMID 29803840]; folic acid [PMID 21867686, 25629700]; leflunomide [PMID 28988120]; methylarsonous acid [PMID 24625837]; paracetamol [PMID 22230336]; quercetin [PMID 21632981]; sodium arsenite [PMID 28589171]; valproic acid [PMID 25979313]; zoledronic acid [PMID 20977926].
RNF141 is in a complex with G3BP1.